Organism: Homo sapiens
Source: Phospho.ELM

Substrates and sites (2):
- FCGR2A (Fc gamma receptor IIa): Y281 KRQLEETNNDYETADGGYMTL; Y288 NNDYETADGGYMTLNPRAPTD; Y304 RAPTDDDKNIYLTLPPNDHVN; PMID 8756631
- FCGR2B (Fc gamma receptor IIb): Y292 DKVGAENTITYSLLMHPDALE; PMID 8756631

Kinase or kinase group: BLK (BLK proto-oncogene, Src family tyrosine kinase)
